Relations of Homo sapiens USP12PX in Comparative Toxicogenomics Database, through Pathway Commons

USP12PX is affected by S-(1,2-dichlorovinyl)-L-cysteine [PMID 35811015]; lipopolysaccharide [PMID 35811015].